LY6E-DT (Homo sapiens): relations recorded in Comparative Toxicogenomics Database

LY6E-DT is affected by benzo[e]pyrene [PMID 30157460]; fipronil [PMID 28991164]; methapyrilene [PMID 30157460]; rotenone [PMID 29955902]; sodium arsenite [PMID 29301061].